Menaquinone biosynthesis in Saccharophagus degradans (strain 2-40 / ATCC 43961 / DSM 17024)

Class: Quinol/quinone metabolism

Sub-pathway: menaquinol from 1,4-dihydroxy-2-naphthoate
Step 2 of 2: Ubiquinone/menaquinone biosynthesis C-methyltransferase UbiE, gene ubiE (Sde_2700), UniProt Q21H69, EC 2.1.1.163, 2.1.1.201
  a 2-demethylmenaquinol + S-adenosyl-L-methionine = a menaquinol + S-adenosyl-L-homocysteine + H(+) [RHEA:42640]
  a 2-methoxy-6-(all-trans-polyprenyl)benzene-1,4-diol + S-adenosyl-L-methionine = a 5-methoxy-2-methyl-3-(all-trans-polyprenyl)benzene-1,4-diol + S-adenosyl-L-homocysteine + H(+) [RHEA:28286]
  Function: Methyltransferase required for the conversion of demethylmenaquinol (DMKH2) to menaquinol (MKH2) and the conversion of 2-polyprenyl-6-methoxy-1,4-benzoquinol (DDMQH2) to 2-polyprenyl-3-methyl-6-methoxy-1,4-benzoquinol (DMQH2).
  Evidence for the pathway: by sequence model
